Organism: Deinococcus deserti (strain DSM 17065 / CIP 109153 / LMG 22923 / VCD115)

Sub-pathway: N-formimidoyl-L-glutamate from L-histidine
Step 1 of 3: Histidine ammonia-lyase, gene hutH (Deide_15220), UniProt C1CWB4, EC 4.3.1.3
  L-histidine = trans-urocanate + NH4(+) [RHEA:21232]
  Location: Cytoplasm
  Evidence for the pathway: by sequence model
Step 3 of 3: Imidazolonepropionase, gene hutI (Deide_15230), UniProt C1CWB5, EC 3.5.2.7
  4-imidazolone-5-propanoate + H2O = N-formimidoyl-L-glutamate [RHEA:23660]
  Cofactors: Zn(2+), Fe(3+)
  Location: Cytoplasm
  Function: Catalyzes the hydrolytic cleavage of the carbon-nitrogen bond in imidazolone-5-propanoate to yield N-formimidoyl-L-glutamate. It is the third step in the universal histidine degradation pathway.
  Evidence for the pathway: by sequence model

Pathway: L-histidine degradation into L-glutamate (amino-acid degradation) in Deinococcus deserti (strain DSM 17065 / CIP 109153 / LMG 22923 / VCD115).
